# The Indole-2-Carboxamide Derivative (I2CD) Family (TC 2.B.92)

Transporter Classification Database family. Class 2: Electrochemical Potential-driven Transporters; subclass 2.B: Nonribosomally synthesized porters.

The Indole-2-Carboxamide Derivative (I2CD) Family

Salunke et al. 2019 explored an indole-2-carboxamide derivative 117-ONB (see figure below) in which the amide group was protected by an ortho-nitrobenzyl group. This ortho-nitrobenzyl group was photo-cleavable, and irradiation with 345 nm light released the active carrier. The transport activity of 117 and 117-ONB after different irradiation times was explored in EYPC liposomes using the HPTS fluorescence assay. The results confirmed the activity of 117 and the lack of response in the case of the nonirradiated sample of 117-ONB. Irradiation of samples containing 117-ONB induced a transport efficiency close to that observed for 117, suggesting the efficient release of the active form from the photocaged procarrier. Although the irradiation needed to achieve this process was not ideal for biological studies, these processes were also studied in living cells. The cytotoxic effects of both 117-ONB and 117 in MCF 7 cells were limited. This observation was explained in terms of the inactivity of 117-ONB as a carrier and the limited solubility of 117, which precipitated in the media under these conditions. Nevertheless, irradiation of the cells treated with 117-ONB with 365 nm light for 5 minutes induced pronounced cell death at 24 h. Control experiments indicated that irradiation or treatment with the photo-released by-product (o-nitrosobenzaldehyde) of the cell cultures resulted in negligible cytotoxicity. Thus, this strategy allowed the deliverance of the procarrier which upon irradiation resulted in the active carrier capable of inducing the cytotoxic effect (Davis et al. 2020).

Photocaged pro-carrier 117-ONB is converted to carrier 117 by light.